Glycerol degradation via glycerol kinase pathway in Shewanella baltica (strain OS195)

Class: Polyol metabolism

Sub-pathway: sn-glycerol 3-phosphate from glycerol
Step 1 of 1: Glycerol kinase, gene glpK (Sbal195_0402), UniProt A9KY18, EC 2.7.1.30
  glycerol + ATP = sn-glycerol 3-phosphate + ADP + H(+) [RHEA:21644]
  Regulation: Inhibited by fructose 1,6-bisphosphate (FBP).
  Function: Key enzyme in the regulation of glycerol uptake and metabolism. Catalyzes the phosphorylation of glycerol to yield sn-glycerol 3-phosphate.
  Evidence for the pathway: by sequence model
